EC 3.2.1.8: endo-1,4-beta-xylanase (BRENDA) (part 6 of 24)
Reaction: (Xylbeta(1-4))n + H2O = (Xylbeta(1-4))n-m + (Xylbeta(1-4))m

Levasseur, A.; Asther, M.; Record, E. Overproduction and characterization of xylanase B from Aspergillus niger (2005), Can. J. Microbiol., 51, 177-183.
Organisms: Aspergillus niger
Protein: recombinant enzyme with His-tag
Substrates and products: xylan + H2O -> ? (xylan from oatspelt)
Post-translational modification: glycoprotein
Subunits: x * 23000, SDS-PAGE
Molecular weight: 23000 Da (x * 23000, SDS-PAGE)
Temperature optimum: 50 °C
pI: 5.6 (isoelectric focusing)
Thermal stability: 50 °C (stable for at least 90 min); 60 °C (half-life of 115 min); 80 °C (half-life of 33 min)
Purification: recombinant enzyme with his-tag

Decelle, B.; Tsang, A.; Storms, R.K. Cloning, functional expression and characterization of three Phanerochaete chrysosporium endo-1,4-beta-xylanases (2004), Curr. Genet., 46, 166-175.
Organisms: Phanerodontia chrysosporium
Protein: isoforms xynA, xynC, family 10 glycoside hydrolases, xynB, family 11 glycoside hydrolase
Substrates and products: p-nitrophenyl beta-D-cellobioside + H2O -> ? (weak substrate for isoforms xynA, xynC, no substrate for xynB); p-nitrophenyl beta-D-xylopyranoside + H2O -> p-nitrophenol + beta-D-xylopyranoside (weak substrate for isoforms xynA, xynC, no substrate for xynB); xylan + H2O -> ? (from birchwood, beechwood or oatspelt. Oatspelt xylan is slightly preferred)
Inhibitors (-): Hg2+ (2 mM, 20% residual activity for isoforms xynA, xynC, 67% residual activity for isoform xynB); Pb2+ (2 mM, 70% residual activity for isoforms xynA, xynC, 80% residual activity for isoform xynB)
Post-translational modification: sequences contain several potential O-glycosylation sites, sequence of xynB contains addtitionally a potential N-glycosylation site
Subunits: x * 41600, isoform xynA, x * 28600, isoform xynB, x * 40300, isoform xynC, calculated, x * 52000, isoform xynA, x * 50000, isoform xynB, x * 32000, isoform xynC, SDS-PAGE
Molecular weight: 28600 Da (x * 41600, isoform xynA, x * 28600, isoform xynB, x * 40300, isoform xynC, calculated, x * 52000, isoform xynA, x * 50000, isoform xynB, x * 32000, isoform xynC, SDS-PAGE); 32000 Da (x * 41600, isoform xynA, x * 28600, isoform xynB, x * 40300, isoform xynC, calculated, x * 52000, isoform xynA, x * 50000, isoform xynB, x * 32000, isoform xynC, SDS-PAGE); 40300 Da (x * 41600, isoform xynA, x * 28600, isoform xynB, x * 40300, isoform xynC, calculated, x * 52000, isoform xynA, x * 50000, isoform xynB, x * 32000, isoform xynC, SDS-PAGE); 41600 Da (x * 41600, isoform xynA, x * 28600, isoform xynB, x * 40300, isoform xynC, calculated, x * 52000, isoform xynA, x * 50000, isoform xynB, x * 32000, isoform xynC, SDS-PAGE); 50000 Da (x * 41600, isoform xynA, x * 28600, isoform xynB, x * 40300, isoform xynC, calculated, x * 52000, isoform xynA, x * 50000, isoform xynB, x * 32000, isoform xynC, SDS-PAGE); 52000 Da (x * 41600, isoform xynA, x * 28600, isoform xynB, x * 40300, isoform xynC, calculated, x * 52000, isoform xynA, x * 50000, isoform xynB, x * 32000, isoform xynC, SDS-PAGE)
pH optimum: 4.5 (isoforms xynA, xynB, xynC)
Temperature optimum: 60 °C (isoform xynB); 70 °C (isoforms xynA, xynC)
pI: 5.5 (isoform xynC, calculated); 5.8 (isoform xynA, calculated); 6 (isoform xynB, calculated)
pH stability: 3-8 (isoforms xynA, xynB, stable for at least 2 h)
Thermal stability: 50 °C (isoform xynB, stable up to); 60 °C (isoforms xynA, xynC, stable for 30 min); 70 °C (isoforms xynA, xynB, xynC, complete inactivation in 30 min)
Purification: after expression in Aspergillus niger

Gallardo, O.; Diaz, P.; Pastor, F.I. Cloning and characterization of xylanase A from the strain Bacillus sp. BP-7: comparison with alkaline pI-low molecular weight xylanases of family 11 (2004), Curr. Microbiol., 48, 276-279.
Organisms: Bacillus sp. (in: Bacteria), Bacillus sp. (in: Bacteria) BP-7
Protein: xynA (Q84F19) [Bacillus sp. (in: Bacteria), Bacillus sp. (in: Bacteria) BP-7]
Substrates and products: xylan + H2O -> ? (from birchwood, beechwood, oatspelt, wheat, or rye) [Bacillus sp. (in: Bacteria), Bacillus sp. (in: Bacteria) BP-7]
Inhibitors (-): Fe3+ [Bacillus sp. (in: Bacteria)]; Hg2+ [Bacillus sp. (in: Bacteria)]; Mn2+ [Bacillus sp. (in: Bacteria)]; Pb2+ [Bacillus sp. (in: Bacteria)]
Subunits: x * 23475, calculated [Bacillus sp. (in: Bacteria)]
Molecular weight: 23475 Da (x * 23475, calculated) [Bacillus sp. (in: Bacteria)]
pH optimum: 6 [Bacillus sp. (in: Bacteria)]
Temperature optimum: 60 °C [Bacillus sp. (in: Bacteria)]
pI: 9.3 (calculated) [Bacillus sp. (in: Bacteria)]
pH stability: 7 (3 h, stable) [Bacillus sp. (in: Bacteria)]
Thermal stability: 50 °C (3 h, stable) [Bacillus sp. (in: Bacteria)]
Names used: xylanase A [Bacillus sp. (in: Bacteria)]

Weng, X.Y.; Sun, J.Y. Construction, expression, and characterization of a thermostable xylanase (2005), Curr. Microbiol., 51, 188-192.
Organisms: Thermobifida fusca
Protein: Q56265 (hybrid gene from Thermomonospora fusca with N-terminal region of Bacillus subtilis)
Variants: substitution of 31 N-terminal amino acids by thecorresponding region of 22 amino acid residues of the Bacillus subtilis xylanase A
pH optimum: 6 (hybrid gene from Thermomonospora fusca with N-terminal region of Bacillus subtilis, pH-optimum is similar to pH-optimum of Bacillus subtilis parent enzyme)
pH range: 5-9 (more than 80% of maximum activity within this range)
Temperature optimum: 50-60 °C (hybrid gene from Thermomonospora fusca with N-terminal region of Bacillus subtilis, temperature optimum is similar to temperature optimum of Thermomonospora fusca parent enzyme)
Names used: Btx

Kolenova, K.; Vrsanska, M.; Biely, P. Purification and characterization of two minor endo-beta-1,4-xylanases of Schizophyllum commune (2005), Enzyme Microb. Technol., 36, 903-910.
Organisms: Schizophyllum commune
Protein: isoforms XynB, XynC
Substrates and products: aldotetraouronic acid + H2O -> D-xylose + ? (product: produced only by XynC, from the reducing end of substrate); glucuronoxylan + H2O -> aldotetrauronic acid; rhodymenan + H2O -> xylotriose + xylotetraose + ? (product: isoform XynB produces xylotriose, XynC produces xylotetraose)
Source tissue: culture fluid
Subunits: x * 30500, isoform XynB, x * 30000, XynC, SDS-PAGE
Molecular weight: 30000 Da (x * 30500, isoform XynB, x * 30000, XynC, SDS-PAGE); 30500 Da (x * 30500, isoform XynB, x * 30000, XynC, SDS-PAGE)
pH optimum: 5.5
Temperature optimum: 50 °C
pI: 2.8 (isoform XynB, isoelectric focusing); 3.6 (isoform XynC, isoelectric focusing)
pH stability: 5-7 (stable)
Thermal stability: 40 °C (stable up to)

Milagres, A.M.; Magalhaes, P.O.; Ferraz, A. Purification and properties of a xylanase from Ceriporiopsis subvermispora cultivated on Pinus taeda (2005), FEMS Microbiol. Lett., 253, 267-272.
Organisms: Gelatoporia subvermispora
Protein: cultivated on Pinus taeda
Substrates and products: xylan + H2O -> xylotriose + xylotetraose + ?
Molecular weight: 29000 Da (gel filtration)
pH optimum: 5
Temperature optimum: 60 °C

Fialho, M.B.; Carmona, E.C. Purification and characterization of xylanases from Aspergillus giganteus (2004), Folia Microbiol. (Praha), 49, 13-18.
Organisms: Aspergillus giganteus
Protein: isoforms xylanase I, xylanase II, growth in xylan
Substrates and products: xylan + H2O -> xylotriose + xylotetraose + larger xylooligosaccharides (oatspelt xylan is preferred substrate)
Activators (+): 2,4-dithiothreitol (stimulation, both xylanase I and xylanase II)
Inhibitors (-): Cu2+ (strong, both xylanase I and xylanase II); Hg2+ (strong, both xylanase I and xylanase II); sodium dodecylsulfate (strong, both xylanase I and xylanase II)
kcat: 407 s-1 for xylan (xylanase II, birchwood xylan, pH 6.0, 50°C); 468 s-1 for xylan (xylanase II, oatspelt xylan, pH 6.0, 50°C); 1031 s-1 for xylan (xylanase I, birchwood xylan, pH 6.0, 50°C); 1345 s-1 for xylan (xylanase I, oatspelt xylan, pH 6.0, 50°C)
Post-translational modification: glycoprotein (xylanase I, about 56% carbohydtate content, xylanase II, about 62% carbohydrate)
Subunits: x * 21000, xylanase I, x * 24000, xylanase II, SDS-PAGE
Molecular weight: 21000 Da (x * 21000, xylanase I, x * 24000, xylanase II, SDS-PAGE); 24000 Da (x * 21000, xylanase I, x * 24000, xylanase II, SDS-PAGE)
pH optimum: 6-6.5 (xylanase I); 6 (xylanase II)
Temperature optimum: 50 °C (both xylanase I and xylanase II)
Thermal stability: 50 °C (xylanase I, half-life 22.5 min, xylanase II, half-life 17.5 min); 60 °C (xylanase I, half-life 1.5 min, xylanase II, half-life 1.5 min)
Purification: isoforms xylanase I, xylanase II

Krisana, A.; Rutchadaporn, S.; Jarupan, G.; Lily, E.; Sutipa, T.; Kanyawim, K. Endo-1,4-beta-xylanase B from Aspergillus cf. niger BCC14405 isolated in Thailand: purification, characterization and gene isolation (2005), J. Biochem. Mol. Biol., 38, 17-23.
Organisms: Aspergillus cf. niger BCC14405
Protein: xylB (Q6QA21)
Substrates and products: azure cross link xylan -> ?; xylan + H2O -> ? (birchwood xylan)
Inhibitors (-): CuSO4; EDTA; FeSO4
Subunits: x * 21000, SDS-PAGE, x * 24000, claculated
Molecular weight: 21000 Da (x * 21000, SDS-PAGE, x * 24000, claculated); 24000 Da (x * 21000, SDS-PAGE, x * 24000, claculated)
pH optimum: 5
Temperature optimum: 55 °C
pI: 1.7 (calculated)
pH stability: 5 (stable above)
Thermal stability: thermostablitiy increases by 30-50% when 2 M sorbitol is added; 50 °C (30 min, 60% residual activity)

Pell, G.; Szabo, L.; Charnock, S.J.; Xie, H.; Gloster, T.M.; Davies, G.J.; Gilbert, H.J. Structural and biochemical analysis of Cellvibrio japonicus xylanase 10C: how variation in substrate-binding cleft influences the catalytic profile of family GH-10 xylanases (2004), J. Biol. Chem., 279, 11777-11788.
Organisms: Cellvibrio japonicus
Protein: isoforms xylanase 10c, xylanase 10A
Substrates and products: 4-nitrophenyl 4-O-beta-D-xylopyranosyl-beta-D-xylopyranoside + H2O -> 4-nitrophenol + 4-O-beta-D-xylopyranosyl-beta-D-xylopyranose; 4-nitrophenyl beta-D-cellobioside + H2O -> 4-nitrophenol + beta-D-cellobiose; 4-nitrophenyl beta-D-xylopyranoside + H2O -> 4-nitrophenol + beta-D-xylopyranose; arabinoxylan + H2O -> ? (from wheat or rye); glucuronoxylan + H2O -> ?; very low activity against xylooligosaccharides; xylan + H2O -> ? (from oatspelt); xylohexaose + H2O -> ?; xylotetraose + H2O -> ?
Variants: F181Y (isoform xylanase 10A, enzymic activity similar to wild-type); G295E (isoform xylanase 10C, enzymic activity similar to wild-type); Y340A (isoform xylanase 10C, enzymic activity reduced by more than 90%); Y434F (isoform xylanase 10C, enzymic activity similar to wild-type); Y87A (isoform xylanase 10A, reduced enzymic activity)
Subunits: bi-modular enzyme comprising a GH10 catalytic module and a family 15 carbohydrate-binding module, crystallization data
Names used: xylanase 10A; xylanase 10C

Vathipadiekal, V.; Rao, M. Inhibition of 1,4-beta-D-xylan xylanohydrolase by the specific aspartic protease inhibitor pepstatin: probing the two-step inhibition mechanism (2004), J. Biol. Chem., 279, 47024-47033.
Organisms: Thermomonospora sp.
Inhibitors (-): pepstatin A (50% inhibition at 0.0005 mM, inhibition is due to interference in the electronic microenvironment and disruption of hydrogen bonding network around the essential histidine residue)
Ki: 0.000028 mM for pepstatin A (pH 6.0, 50°C)

Tanaka, H.; Nakamura, T.; Hayashi, S.; Ohta, K. Purification and properties of an extracellular endo-1,4-beta-xylanase from Penicillium citrinum and characterization of the encoding gene (2005), J. Biosci. Bioeng., 100, 623-630.
Organisms: Penicillium citrinum, Penicillium citrinum FERM P-1594
Protein: xynA (Q2PGY1) (growth on birchwood xylan) [Penicillium citrinum, Penicillium citrinum FERM P-1594]
Substrates and products: xylan + H2O -> ? (from birchwood) [Penicillium citrinum, Penicillium citrinum FERM P-1594]
Inhibitors (-): Cd2+ (68% inhibition) [Penicillium citrinum]; Co2+ (66% inhibition) [Penicillium citrinum]; Mn2+ (58% inhibition) [Penicillium citrinum]; not inhibitory: Fe2+, Cu2+, Mg2+, Ni2+ [Penicillium citrinum]; Zn2+ (76% inhibition) [Penicillium citrinum]
Specific activity: 303 µmol/min/mg (pH 5.0, 50°C) [Penicillium citrinum]
Localisation: extracellular [Penicillium citrinum]
Source tissue: culture fluid [Penicillium citrinum]
Post-translational modification: sequence contains a presumed prepropeptide of 27 amino acids [Penicillium citrinum]
Subunits: x * 20000, SDS-PAGE, x * 20674, calculated [Penicillium citrinum]
Molecular weight: 20000 Da (x * 20000, SDS-PAGE, x * 20674, calculated) [Penicillium citrinum]; 20674 Da (x * 20000, SDS-PAGE, x * 20674, calculated) [Penicillium citrinum]
pH optimum: 5 [Penicillium citrinum]
pH range: 2-10 (more than 80% of maximum activity within this range) [Penicillium citrinum]
Temperature optimum: 55 °C [Penicillium citrinum]
pI: 3.5 (or below, isoelectric focusing) [Penicillium citrinum]; 4.4 (calculated) [Penicillium citrinum]
Thermal stability: 40 °C (stable up to) [Penicillium citrinum]

Sandrim, V.C.; Rizzatti, A.C.; Terenzi, H.F.; Jorge, J.A.; Milagres, A.M.; Polizeli, M.L. Purification and biochemical characterization of two xylanases produced by Aspergillus caespitosus and their potential for kraft pulp bleaching (2005), Proc. Biochem., 40, 1823-1828.
Organisms: Aspergillus caespitosus
Protein: isoforms xyl I, xyl II, growth in sugar cane bagasse
Substrates and products: kraft pulp -> ? (reduction of kappa number and increase in viscosity); xylan + H2O -> ? (birchwood xylan preferred)
Activators (+): 2-mercaptoethanol (isoform xyl I, 59% activation, xyl II, 102% activation)
Inhibitors (-): Ba2+ (1 mM, isoform xyl I, 49% inhibition, xyl II, 11% inhibition); Ca2+ (1 mM, isoform xyl I, 71% inhibition, xyl II, 9% inhibition); CuSO4 (1 mM, isoform xyl I, 85% inhibition, xyl II, 24% inhibition); Hg2+ (both isoform xyl I, xyl II, complete inhibition); NaCl (1 mM, isoform xyl I, 28% inhibition, xyl II, 19% inhibition); Zn2+ (1 mM, isoform xyl I, 70% inhibition, xyl II, 10% inhibition)
Subunits: monomer (1 * 27000, isoform xyl I, 1 * 17700, isoform xylII, SDS-PAGE)
Molecular weight: 7700 Da (isoform xyl II, gelfiltration); 17700 Da (1 * 27000, isoform xyl I, 1 * 17700, isoform xylII, SDS-PAGE); 26300 Da (isoform xyl I, gelfiltration); 27000 Da (1 * 27000, isoform xyl I, 1 * 17700, isoform xylII, SDS-PAGE)
pH optimum: 5.5-6.5 (isoform xyl II); 6.5-7 (isoform xyl I)
Temperature optimum: 50-55 °C (both isoforms xyl I, xyl II)
Thermal stability: 55 °C (isoform xyl I, half-life 27.3 min, xyl II, half-life above 90 min)

Carmona, E.C.; Fialho, M.B.; Buchgnani, E.B.; Coelho, G.D.; Brocheto-Braga, M.R.; Jorge, J.A. Production, purification and characterization of a minor form of xylanase from Aspergillus versicolor (2005), Proc. Biochem., 40, 359-364.
Organisms: Aspergillus versicolor
Substrates and products: xylan + H2O birchwood xylan is preferred; products: (not stated)
Metals and ions: Mn2+ stimulation
Activators (+): dithiothreitol stimulation
Inhibitors (-): Cu2+ 2 mM, complete inhibition; EDTA 2 mM, 62% residual activity; Hg2+ 2 mM, complete inhibition; NH4Cl 2 mM, 87% residual activity; sodium dodecylsulfate 2 mM, 22% residual activity; Zn2+ 2 mM, 56% residual activity
Post-translational modification: glycoprotein 14% carbohydrate content
Subunits: monomer x * 32000, SDS-PAGE
Molecular weight: 32000 gel filtration
Temperature optimum: 55
Organism: xylanase II, minor enzyme form, growth in 1% wheat bran as carbon source
Specific activity (µmol/min/mg): 302 pH 6.0, 55°C
Temperature Stability [°C]: 60 half-life 1.7 min
pH Optimum: 6 7

Ihsanawati, K.; Kumasaka, T.; Kaneko, T.; Morokuma, C.; Yatsunami, R.; Sato, T.; Nakamura, S.; Tanaka, N. Structural basis of the substrate subsite and the highly thermal stability of xylanase 10B from Thermotoga maritima MSB8 (2005), Proteins, 61, 999-1009.
Organisms: Thermotoga maritima, Thermotoga maritima MSB8 / DSM 3109 / ATCC 43589
Subunits: enzyme folds into a (beta/alpha)8-barrel structure, and has characteristic clusters of aromatic residues together with a lack of exposed hydrophobic residues, crystallization data [Thermotoga maritima]
Thermal stability: features that account for the high thermostability of enzyme are clusters of aromatic residues together with a lack of exposed hydrophobic residues [Thermotoga maritima]
Crystal structure: in complex with xylotriose and xylobiose [Thermotoga maritima]
Names used: TmxB [Thermotoga maritima]

Sapre, M.P.; Jha, H.; Patil, M.B. Purification and characterization of a thermoalkalophilic xylanase from Bacillus sp. (2005), World J. Microbiol. Biotechnol., 21, 649-654.
Organisms: Bacillus sp. (in: Bacteria)
Substrates and products: xylan + H2O -> xylobiose + xylose + ? (product: highly specific substrate)
Activators (+): glutathione (10 mM, 10% stimulation)
Inhibitors (-): 1,10-phenanthroline (6 mM, 70% inhibition); Hg2+ (strong, no reactivation by EDTA); N-bromosuccinimide (inactivation); Pb2+ (strong)
Specific activity: 439 µmol/min/mg (pH 6.5, 50°C)
Localisation: extracellular
Source tissue: culture fluid
Subunits: x * 44000, SDS-PAGE
Molecular weight: 44000 Da (x * 44000, SDS-PAGE)
pH optimum: 6.5 (and also pH 8.5 and 10.5); 8.5 (and also pH 10.5 and 6.5); 10.5 (and also pH 8.5 and 6.5)
Temperature optimum: 50 °C
pH stability: 6-10.5
Thermal stability: 30 °C (stable for up to 72 h)

Jaenis, J.; Pulkkinen, P.; Rouvinen, J.; Vainiotalo, P. Determination of steady-state kinetic parameters for a xylanase-catalyzed hydrolysis of neutral underivatized xylooligosaccharides by mass spectrometry (2007), Anal. Biochem., 365, 165-173.
Organisms: Trichoderma reesei
Substrates and products: xylobiose is not hydrolyzed; xylohexaose + H2O -> xylotriose + xylotriose (most preferred substrate of TRX II; product: xylohexaose is hydrolyzed mainly to two xylotrioses, but considerable amounts of xylotetraose and xylobiose are also detected while only traceable amounts of xylopentaose are detected); xylopentaose + H2O -> xylotriose + xylobiose (product: xylopentaose is hydrolyzed mainly to xylotriose and xylobiose with only minor amounts of xylotetraose); xylotetraose + H2O -> xylobiose + xylobiose (product: xylotetraose is hydrolyzed mainly to two xylobioses, with only traceable amounts of xylotriose); xylotriose + H2O -> xylobiose + xylose
KM: 0.073 mM for xylohexaose (in 10 mM ammonium acetate buffer at pH 5.0 and 20°C); 0.136 mM for xylopentaose (in 10 mM ammonium acetate buffer at pH 5.0 and 20°C)
kcat: 0.045 s-1 for xylotriose (in 10 mM ammonium acetate buffer at pH 5.0 and 20°C); 0.162 s-1 for xylotetraose (in 10 mM ammonium acetate buffer at pH 5.0 and 20°C); 50.3 s-1 for xylopentaose (in 10 mM ammonium acetate buffer at pH 5.0 and 20°C); 68 s-1 for xylohexaose (in 10 mM ammonium acetate buffer at pH 5.0 and 20°C)
Molecular weight: 21000 Da (around 21000 Da, SDS-PAGE)
pI: 9 (isoelectric focusing)
Names used: endo-1,4-beta-xylanase II; TRX II; xylanase

Oh, H.W.; Heo, S.Y.; Kim, D.Y.; Park, D.S.; Bae, K.S.; Park, H.Y. Biochemical characterization and sequence analysis of a xylanase produced by an exo-symbiotic bacterium of Gryllotalpa orientalis, Cellulosimicrobium sp. HY-12 (2007), Antonie van Leeuwenhoek, 93, 437-442.
Organisms: Cellulosimicrobium sp., Cellulosimicrobium sp. HY-12
Substrates and products: beechwood xylan + H2O -> ? [Cellulosimicrobium sp.]; birchwood xylan + H2O -> ? [Cellulosimicrobium sp.]; can not decompose carboxymethyl cellulose or xylobiose [Cellulosimicrobium sp., Cellulosimicrobium sp. HY-12]; oat spelt xylan + H2O -> ? [Cellulosimicrobium sp., Cellulosimicrobium sp. HY-12]; p-nitrophenyl beta-D-cellobioside + H2O -> p-nitrophenol + beta-D-cellobiose (product: weak reaction) [Cellulosimicrobium sp.]; p-nitrophenyl beta-D-xylopyranoside + H2O -> p-nitrophenol + beta-D-xylopyranose (product: weak reaction) [Cellulosimicrobium sp., Cellulosimicrobium sp. HY-12]; xylotetraose + H2O -> ? [Cellulosimicrobium sp., Cellulosimicrobium sp. HY-12]; xylotriose + H2O -> ? [Cellulosimicrobium sp., Cellulosimicrobium sp. HY-12]
Inhibitors (-): Ca2+ (10 mM) [Cellulosimicrobium sp.]; Co2+ (10 mM) [Cellulosimicrobium sp.]; Cu2+ (10 mM) [Cellulosimicrobium sp.]; EDTA [Cellulosimicrobium sp.]; Fe2+ (10 mM) [Cellulosimicrobium sp.]; 1 mM dithiothreitol has no effect on the enzyme activity [Cellulosimicrobium sp.]; N-bromosuccinimide [Cellulosimicrobium sp.]; Sodium azide [Cellulosimicrobium sp.]
Molecular weight: 39000 Da (mature enzyme, SDS-PAGE) [Cellulosimicrobium sp.]; 42930 Da (pre-mature enzyme, deduced from amino acid sequence) [Cellulosimicrobium sp.]
pH optimum: 6 [Cellulosimicrobium sp.]
Temperature optimum: 60 °C [Cellulosimicrobium sp.]
pI: 5.16 (mature enzyme, isoelectric focusing) [Cellulosimicrobium sp.]
pH stability: 4.5-7 (retains over 80% of its original activity in the range pH 4.5-7.0) [Cellulosimicrobium sp.]; 8 (significantly inactivated at pHs over 8.0) [Cellulosimicrobium sp.]
Purification: HiPrep 16/10 DEAE FF chromatography, HiPrep 16/10 CM FF column chromatography, and Mono Q resin column chromatography [Cellulosimicrobium sp.]
Names used: XYLA [Cellulosimicrobium sp.]; xylanase [Cellulosimicrobium sp.]

Damiano, V.B.; Ward, R.; Gomes, E.; Alves-Prado, H.F.; Da Silva, R. Purification and characterization of two xylanases from alkalophilic and thermophilic Bacillus licheniformis 77-2 (2006), Appl. Biochem. Biotechnol., 129-132, 289-302.
Organisms: Bacillus licheniformis, Bacillus licheniformis 77-2
Substrates and products: birchwood xylan + H2O -> ? (product: X-I releases mainly xylotetraose and larger xylooligosaccharides, X-II liberates mainly xylotetraose, xylotriose, and xylobiose, whereas xylose is observed in smaller amounts) [Bacillus licheniformis, Bacillus licheniformis 77-2]
Specific activity: 9.3 µmol/min/mg (supernatant, at 60°C and pH 6.0) [Bacillus licheniformis]; 367 µmol/min/mg (X-II after 40fold purification, at 60°C and pH 6.0) [Bacillus licheniformis]; 720 µmol/min/mg (X-I after 77.4fold purification, at 60°C and pH 6.0) [Bacillus licheniformis]
Molecular weight: 17000 Da (X-I, SDS-PAGE) [Bacillus licheniformis]; 40000 Da (X-II, SDS-PAGE) [Bacillus licheniformis]
pH optimum: 7 (X-I) [Bacillus licheniformis]; 8-10 (X-II) [Bacillus licheniformis]
Temperature optimum: 70 °C (X-I) [Bacillus licheniformis]; 75 °C (X-II) [Bacillus licheniformis]
pH stability: 11 (X-I and X-II retain more than 75% of hydrolytic activity up to pH 11.0) [Bacillus licheniformis]
Thermal stability: 40 °C (X-I and X-II are 100% stable after 1 h at 40°C) [Bacillus licheniformis]; 50 °C (X-I retains more than 90% of hydrolytic activity after 1 h of heating at 50°C) [Bacillus licheniformis]; 60 °C (X-II retains more than 90% of hydrolytic activity after 1 h of heating at 60°C) [Bacillus licheniformis]; 90 °C (X-I presents 50% activity at 90°C, and X-II presents 80% activity at the same temperature) [Bacillus licheniformis]
Purification: ethanol precipitation, Sephadex G-75 gel filtration, CM Sephadex C-50 gel filtration, Mono Q HR 5/5 column chromatography, and Q-Sepharose column chromatography [Bacillus licheniformis]
Names used: X-I [Bacillus licheniformis]; X-II [Bacillus licheniformis]; xylanase [Bacillus licheniformis]

Belien, T.; Van Campenhout, S.; Van Acker, M.; Robben, J.; Courtin, C.M.; Delcour, J.A.; Volckaert, G. Mutational analysis of endoxylanases XylA and XylB from the phytopathogen Fusarium graminearum reveals comprehensive insights into their inhibitor insensitivity (2007), Appl. Environ. Microbiol., 73, 4602-4608.
Organisms: Fusarium graminearum
Inhibitors (-): insensitive to Triticum aestivum xylanase inhibitor (TAXI) and xylanase inhibitor protein (XIP)
Variants: N62D XylB mutant with inhibition specificity similar to the wild type enzyme and lower pH optimum; N65D XylA mutant with inhibition specificity similar to the wild type enzyme and lower pH optimum; Q144N XylA mutant with inhibition specificity similar to the wild type enzyme; V151T XylA mutant with increased inhibition sensitivity
Purification: using Ni-nitrilotriacetic acid magnetic agarose beads
Names used: endoxylanase; XYLA; XylB
pH Optimum: 8 XylA

Berrin, J.G.; Ajandouz, e.l.H.; Georis, J.; Arnaut, F.; Juge, N. Substrate and product hydrolysis specificity in family 11 glycoside hydrolases: an analysis of Penicillium funiculosum and Penicillium griseofulvum xylanases (2007), Appl. Microbiol. Biotechnol., 74, 1001-1010.
Organisms: Penicillium griseofulvum, Talaromyces funiculosus
Protein: xynC (Q9HFH0) [Talaromyces funiculosus]
Substrates and products: birchwood xylan + H2O -> ? [Penicillium griseofulvum, Talaromyces funiculosus]; low-viscosity wheat arabinoxylan + H2O -> ? [Penicillium griseofulvum, Talaromyces funiculosus]; medium viscosity wheat arabinoxylan + H2O -> ? [Penicillium griseofulvum, Talaromyces funiculosus]; no detectable activity on xylobiose [Penicillium griseofulvum, Talaromyces funiculosus]; wheat soluble arabinoxylan + H2O -> xylotriose + xylobiose (product: predominant production of xylotriose and xylobiose as end products) [Penicillium griseofulvum, Talaromyces funiculosus]; xylohexaose + H2O -> 2 xylotriose (rapid cleavage; product: xylohexaose is cleaved initially to produce mainly xylotriose and a small amount of xylobiose and xylotetraose) [Penicillium griseofulvum, Talaromyces funiculosus]; xylopentaose + H2O -> xylobiose + xylotriose (rapid cleavage) [Penicillium griseofulvum, Talaromyces funiculosus]; xylotetraose + H2O -> 2 xylobiose (low activity) [Penicillium griseofulvum, Talaromyces funiculosus]; xylotriose + H2O -> ? (low activity) [Penicillium griseofulvum, Talaromyces funiculosus]
Inhibitors (-): XynA is insensitive towards protein XIP-I [Penicillium griseofulvum]; protein XIP-I [Talaromyces funiculosus]
kcat: 277 s-1 for birchwood xylan (apparent value for the native enzyme) [Penicillium griseofulvum]; 292 s-1 for birchwood xylan (apparent value for the recombinant enzyme) [Penicillium griseofulvum]; 872 s-1 for birchwood xylan (apparent value for the native enzyme) [Talaromyces funiculosus]; 997 s-1 for birchwood xylan (apparent value for the recombinant enzyme) [Talaromyces funiculosus]
Molecular weight: 20800 Da (SDS-PAGE) [Penicillium griseofulvum]; 20830 Da (MALDI-TOF mass spectrometry) [Penicillium griseofulvum]; 21140 Da (MALDI-TOF mass spectrometry) [Talaromyces funiculosus]; 23200 Da (SDS-PAGE) [Talaromyces funiculosus]
pH optimum: 5.5 [Penicillium griseofulvum, Talaromyces funiculosus]
pH range: 4.5-6.5 (displays over 50% activity in the pH range of 4.5 to 6.5) [Penicillium griseofulvum, Talaromyces funiculosus]
Temperature optimum: 50-60 °C [Penicillium griseofulvum, Talaromyces funiculosus]
pI: 4.2 (isoelectric focusing) [Penicillium griseofulvum]; 8.6 (isoelectric focusing) [Talaromyces funiculosus]
pH stability: 7.5 (around 30% activity is still observed at pH 7.5) [Penicillium griseofulvum]; 7.5 (no activity is observed at pH 7.5) [Talaromyces funiculosus]
Thermal stability: 30 °C (stable at 30°C for 60 min, with more than 95% of the activity remaining) [Penicillium griseofulvum, Talaromyces funiculosus]
Cloning: expressed in Escherichia coli BL21 (pLys) cells as glutathione S-transferase fusion protein [Penicillium griseofulvum, Talaromyces funiculosus]
Purification: recombinant enzyme is purified via glutathione-agarose beads, native enzyme is purified via Sephacryl S-200 gel filtration [Penicillium griseofulvum, Talaromyces funiculosus]
Names used: xylanase [Penicillium griseofulvum, Talaromyces funiculosus]; XynA [Penicillium griseofulvum]; XynC [Talaromyces funiculosus]

Van Campenhout, S.; Pollet, A.; Bourgois, T.M.; Rombouts, S.; Beaugrand, J.; Gebruers, K.; De Backer, E.; Courtin, C.M.; Delcour, J.A.; Volckaert, G. Unprocessed barley aleurone endo-beta-1,4-xylanase X-I is an active enzyme (2007), Biochem. Biophys. Res. Commun., 356, 799-804.
Organisms: Hordeum vulgare
Protein: Q94G06
Substrates and products: birchwood xylan + H2O -> ?; oat spelt xylan + H2O -> ?; wheat arabinoxylan + H2O -> ?; xylohexaose + H2O -> 2 xylotriose (rapid cleavage; product: xylohexaose was cleaved to produce mainly xylotriose and to a lesser extent xylobiose and xylotetraose); xylopentaose + H2O -> xylobiose + xylotriose (rapid cleavage); xylotetraose + H2O -> 2 xylobiose (low activity); xylotriose + H2O -> xylobiose + xylose (low activity)
kcat: 0.016 s-1 for oat spelt xylan (in 48.5 mM citric acid and 103 mM disodium hydrogen phosphate, pH 5, at 40°C); 2 s-1 for birchwood xylan (in 48.5 mM citric acid and 103 mM disodium hydrogen phosphate, pH 5, at 40°C); 47.01 s-1 for oat spelt xylan (in 48.5 mM citric acid and 103 mM disodium hydrogen phosphate, pH 5, at 40°C); 72.07 s-1 for birchwood xylan (in 48.5 mM citric acid and 103 mM disodium hydrogen phosphate, pH 5, at 40°C)
Molecular weight: 61500 Da (unprocessed active enzyme, SDS-PAGE)
pH optimum: 5
Temperature optimum: 40 °C
pI: 6.5 (isoelectric focusing)
Cloning: expressed in Escherichia coli
Purification: His Trap HP column chromatography and HiPrep 26/60 Sephacryl S-100 gel filtration
Names used: endo-beta-1,4-xylanase; X-I

Belien, T.; Verjans, P.; Courtin, C.M.; Delcour, J.A. Phage display based identification of novel stabilizing mutations in glycosyl hydrolase family 11 B. subtilis endoxylanase XynA (2008), Biochem. Biophys. Res. Commun., 368, 74-80.
Organisms: Bacillus subtilis
Substrates and products: wheat arabinoxylan + H2O -> ?
Variants: F48C (mutation increases the half-inactivation temperature by 2-3°C over that of the wild type enzyme); T44C (mutation increases the half-inactivation temperature by 2-3°C over that of the wild type enzyme); T44Y (mutation increases the half-inactivation temperature by 2-3°C over that of the wild type enzyme); T87D (mutation increases the half-inactivation temperature by 2-3°C over that of the wild type enzyme); Y94C (mutation increases the half-inactivation temperature by 2-3°C over that of the wild type enzyme)
Thermal stability: 60 °C (the wild type enzyme completely loses activity after preincubation at 60°C)
Cloning: expressed in Escherichia coli BL21 (DE3) cells
Purification: Ni-NTA spin column chromatography
Names used: endoxylanase; XynA

Heck, J.X.; Soares, L.H.; Hertz, P.F.; Ayub, M.A. Purification and properties of a xylanase produced by Bacillus circulans BL53 on solid-state cultivation (2006), Biochem. Eng. J., 32, 179-184.
Organisms: Niallia circulans, Niallia circulans BL53
Substrates and products: birchwood xylan + H2O -> D-xylose + ? [Niallia circulans, Niallia circulans BL53]; grape skin + H2O -> ? [Niallia circulans, Niallia circulans BL53]; rice straw + H2O -> ? [Niallia circulans, Niallia circulans BL53]; soybean fiber + H2O -> ? [Niallia circulans, Niallia circulans BL53]; soybean hull + H2O -> ? [Niallia circulans, Niallia circulans BL53]; sugar cane bagasse + H2O -> ? [Niallia circulans]
Metals and ions: Co2+ (51.67% increase of activity at 2 mM) [Niallia circulans]; Mn2+ (61.88% increase of activity at 2 mM) [Niallia circulans]; NH4+ (9.21% increase of activity at 2 mM) [Niallia circulans]
Activators (+): beta-mercaptoethanol (52.66% increase of activity at 2 mM) [Niallia circulans]; dithiothreitol (11.6% increase of activity at 2 mM) [Niallia circulans]; DMSO (6.58% increase of activity at 2 mM) [Niallia circulans]; EDTA (14.48% increase of activity at 2 mM) [Niallia circulans]
Inhibitors (-): Ca2+ (95.39% residual activity at 2 mM) [Niallia circulans]; Cu2+ (91.44% residual activity at 2 mM) [Niallia circulans]; Fe2+ (81.9% residual activity at 2 mM) [Niallia circulans]; Hg2+ (no activity at 2 mM) [Niallia circulans]; Mg2+ (82.55% residual activity at 2 mM) [Niallia circulans]; Na+ (92.1% residual activity at 2 mM) [Niallia circulans]; Pb2+ (78.93% residual activity at 2 mM) [Niallia circulans]; polyhexamethylbiguanid (77.29% residual activity at 2 mM) [Niallia circulans]; SDS (37.46% residual activity at 2 mM) [Niallia circulans]; Zn2+ (91.11% residual activity at 2 mM) [Niallia circulans]
Specific activity: 0.087 µmol/min/mg (crude extract, using birchwood xylan in 100 mM sodium acetate buffer pH 5.0 as the substrate) [Niallia circulans]; 37.22 µmol/min/mg (after 427.83fold purification, using birchwood xylan in 100 mM sodium acetate buffer pH 5.0 as the substrate) [Niallia circulans]
Subunits: monomer (1 * 38000, SDS-PAGE) [Niallia circulans]
Molecular weight: 38000 Da (SDS-PAGE) [Niallia circulans]
pH range: 5-8 [Niallia circulans]
Temperature range: 40-80 °C [Niallia circulans]
pI: 8.8 (isoelectric focusing) [Niallia circulans]
Purification: ammonium sulfate saturation, CM-Sepharose FF column chromatography, and Sephacryl S-200 HR gel filtration [Niallia circulans]
Names used: 1,4-beta-xylan xylanohydrolase [Niallia circulans]; xylanase [Niallia circulans]